Reactions and enzymes of one metabolic pathway
1. 1,4-dihydroxy-2-naphthoate = lawsone
   enzyme: no enzyme assigned
   note: The reaction is unbalanced. Multiple steps including hydroxylation and decarboxylation may be involved in the conversion, but they not have been characterized |CITS: [Muller76]|.; natural substrates
   ids: MetaCyc RXN-9103
Gene names in square brackets are Swiss-Prot proteins with that EC number.

Pathway: lawsone biosynthesis (MetaCyc pathway; reactions matched in BKMS-react)